5-hexyloxy-3',4'-dihydroxy-6,7-dimethoxyflavone 4'-phosphate
Macaca mulatta, Comparative Toxicogenomics Database, MeSH C058691

5-hexyloxy-3',4'-dihydroxy-6,7-dimethoxyflavone 4'-phosphate analog results in decreased activity of protein:
- ALOX5 (PMID 2724698)
